Il18rap: innate immunity interactions
Curated in InnateDB. Organism: Mus musculus.

Stat4 interacts with Il18rap (transcriptional regulation; Il18rap dna). chromatin immunoprecipitation array, CD4-positive helper T cell, PMID 19710469